Pathway figure: Metabolic annotation of 2-ethylhydracrylic acid
Paper: Metabolic annotation of 2-ethylhydracrylic acid. Robert O. Ryan. Clin Chim Acta. ;448:91-97. PMC4618168, F4
Text mining of the figure suggests these Homo sapiens genes: COA4

Caption: Following racemization and formation of (R) 2-keto-3-methylvalerate, branched chain α-keto acid dehydrogenase catalyzes formation of (R) 2-methylbutyryl CoA. Metabolism of this substrate using successive valine pathway enzymes yields 2-EHA, which is excreted in urine (see arrow). While evidence suggests 3-OH isobutyrate dehydrogenase may reversibly form the corresponding semialdehyde, this product is able to revert to 2-EHA. Unknown (see “?”) is whether any fraction of ethylmalonate semialdehyde is converted to butyryl CoA via methylmalonate semialdehyde dehydrogenase. * depicts a chiral center.
